acyl homoserine lactone synthase
KEGG ortholog K22956
Symbol: expI, esaI
EC: 2.3.1.184

## Reactions catalysed
Acyl-[acyl-carrier protein] + S-Adenosyl-L-methionine <=> Acyl-carrier protein + 5'-Methylthioadenosine + N-Acyl-L-homoserine lactone (R08940)

## Pathways
Cysteine and methionine metabolism (map00270)
Metabolic pathways (map01100)
Quorum sensing (map02024)

## Functional classification
Enzymes > 2. Transferases > 2.3  Acyltransferases > 2.3.1  Transferring groups other than aminoacyl groups > 2.3.1.184  acyl-homoserine-lactone synthase

## Cross-references
RN: R08940
COG: COG3916
GO: 0061579

## References
Nasser W et al. Characterization of the Erwinia chrysanthemi expI-expR locus directing the synthesis of two N-acyl-homoserine lactone signal molecules. Mol Microbiol 29:1391-405 (1998) PMID:9781877
